# Retinol (vit A)
KEGG drug group DG00123

## Class
Vitamin and mineral
DG01604  Retinol derivative
Metabolizing enzyme substrate
DG02918  CYP2C8 substrate

## Members
D06543  Vitamin A (USP)  <JP>
D00164  Retinol palmitate (JP18)  <JP/US>
D01621  Retinol acetate (JP18)
D08477  Retinol propionate

## Comment
ATC code: A11CA01 D10AD02 R01AX02 S01XA02
